ACSBG2 (Homo sapiens): relations recorded in Recon X
Pathway Commons derived these pairs by rule from the database's reactions. Any PMIDs belong to those reactions, and may not test the pair.

ACSBG2 catalyses a step that follows the step catalysed by AACS [PMID 12623130, 16868315, 17762044]; AANAT [PMID 8661026, 10722724, 10954726, 12975357, 13084583, 16371355 and 2 more]; ACAT2 [PMID 7911016, 9380443, 10954726, 12975357, 15733928, 16371355 and 2 more]; ACOT12 [PMID 6109001, 10954726, 11696000, 12975357, 15638818, 16371355 and 15 more]; ACOT6 [PMID 9153233, 10092594, 10578051, 10817395, 10944470, 11013297 and 6 more]; ACP2 [PMID 3741411, 6884990, 10884298, 12239217, 12543708, 15026425 and 2 more]; ACP3 [PMID 3741411, 6884990, 10884298, 12239217, 12543708, 15026425 and 2 more]; ACP5 [PMID 3741411, 6884990, 10884298, 12239217, 12543708, 15026425 and 2 more]; ACP6 [PMID 3741411, 6884990, 10884298, 12239217, 12543708, 15026425 and 2 more]; ACSL1 [PMID 15292367, 16868315, 17762044]; ACSL3 [PMID 15292367, 16868315, 17762044]; ACSL4 [PMID 15292367, 16868315, 17762044]; AGPAT1 [PMID 838734, 9212163, 9461603, 10954726, 12975357, 15367102 and 11 more]; AGPAT2 [PMID 9212163, 9461603, 10954726, 12975357, 15367102, 16371355 and 10 more]; AGPAT4 [PMID 9212163, 9461603, 10954726, 12975357, 15367102, 16371355 and 10 more]; AGPAT5 [PMID 9212163, 9461603, 10954726, 12975357, 15367102, 16371355 and 11 more]; ALDH1A3 [PMID 6884990, 12810727, 16868315, 17762044]; ALDH3A1 [PMID 6884990, 12810727, 16868315, 17762044]; ALDH3B1 [PMID 6884990, 12810727, 16868315, 17762044]; ALDH3B2 [PMID 6884990, 12810727, 16868315, 17762044]; ALPG [PMID 3741411, 6884990, 10884298, 12239217, 12543708, 15026425 and 2 more]; ALPI [PMID 3741411, 6884990, 10884298, 12239217, 12543708, 15026425 and 2 more]; ALPL [PMID 3741411, 6884990, 10884298, 12239217, 12543708, 15026425 and 2 more]; ALPP [PMID 3741411, 6884990, 10884298, 12239217, 12543708, 15026425 and 2 more]; BAAT [PMID 2037576, 8034703, 9153233, 10092594, 10578051, 10817395 and 15 more].
ACSBG2 catalyses a step that follows the step catalysed by CHAT [PMID 1339386, 10861222, 10954726, 12975357, 16371355, 16868315 and 1 more]; COASY [PMID 10954726, 11923312, 11994049, 12975357, 14514684, 16371355 and 2 more]; CPT1A [PMID 44, 1988962, 3955080, 7551818, 7977144, 8214594 and 43 more]; CPT1B [PMID 44, 1988962, 3955080, 7551818, 7977144, 8214594 and 42 more]; CPT1C [PMID 44, 1988962, 3955080, 7551818, 7977144, 8214594 and 32 more]; CPT2 [PMID 44, 1528846, 1988962, 3955080, 7551818, 7977144 and 33 more]; DGAT1 [PMID 9756920, 10954726, 11481335, 11672446, 12975357, 14521909 and 4 more]; DGAT2 [PMID 9756920, 10954726, 11481335, 11672446, 12975357, 14521909 and 4 more]; ELOVL4 [PMID 10954726, 11138005, 12975357, 15189125, 16036915, 16371355 and 4 more]; ENPP1 [PMID 3741411, 6884990, 10884298, 12239217, 12543708, 15026425 and 2 more]; FASN [PMID 2669958, 7567999, 10954726, 11756679, 12689621, 12975357 and 4 more]; GNPAT [PMID 8186247, 9459311, 9536089, 10553003, 10954726, 12975357 and 3 more]; GNPNAT1 [PMID 10954726, 12975357, 16371355, 16868315, 17762044, 18675810]; GPAT4 [PMID 9212163, 9461603, 10954726, 12975357, 15367102, 16371355 and 12 more]; GPD2 [PMID 1924964, 2009071, 2884217, 7341659, 10843999, 16868315 and 1 more]; HIBCH [PMID 8824301, 13457352, 16868315, 17762044]; HMGCR [PMID 1967820, 6833883, 10698924, 10954726, 12975357, 16371355 and 4 more]; HMGCS1 [PMID 1358203, 7913309, 10954726, 12975357, 16371355, 16868315 and 1 more]; HMGCS2 [PMID 1358203, 7893153, 16868315, 17762044]; IDH1 [PMID 1735445, 1988962, 2355017, 6361812, 7892212, 16868315 and 1 more]; IDH2 [PMID 1735445, 1988962, 2355017, 6361812, 7892212, 16868315 and 1 more]; LEFTY1 [PMID 438652, 6173037, 10749848, 10884298, 15026425, 16868315 and 1 more]; MOGAT1 [PMID 10954726, 12618427, 12824082, 12975357, 14970677, 16371355 and 3 more]; MOGAT2 [PMID 10954726, 12618427, 12824082, 12975357, 14970677, 16371355 and 3 more]; NUDT12 [PMID 3741411, 6884990, 10884298, 12239217, 12543708, 15026425 and 2 more].
ACSBG2 catalyses a step that follows the step catalysed by PIGW [PMID 10954726, 12975357, 14517336, 16371355, 16868315, 17762044]; PYCR1 [PMID 438652, 6173037, 10749848, 10884298, 15026425, 16868315 and 1 more]; PYCR2 [PMID 438652, 6173037, 10749848, 10884298, 15026425, 16868315 and 1 more]; PYCR3 [PMID 438652, 6173037, 10749848, 10884298, 15026425, 16868315 and 1 more]; SAT1 [PMID 1985966, 7873553, 8360194, 10954726, 12803540, 12975357 and 4 more]; SAT2 [PMID 12803540, 16868315, 17762044]; SLC25A16 [PMID 14598172, 16868315, 17762044]; SLC27A2 [PMID 16868315, 17762044]; SLC33A1 [PMID 16868315, 17762044]; SOAT1 [PMID 8049197, 8407899, 9020103, 9756920, 9857049, 10438503 and 9 more]; SOAT2 [PMID 8049197, 8407899, 9756920, 10438503, 10954726, 11584272 and 6 more]; SPTLC1 [PMID 9363775, 10722674, 10954726, 12975357, 16371355, 16868315 and 12 more]; SPTLC2 [PMID 9363775, 10722674, 10954726, 12975357, 16371355, 16868315 and 12 more].
ACSBG2 catalyses a step that precedes the step catalysed by AACS [PMID 12623130, 16868315, 17762044]; ABCD1 [PMID 16868315, 17762044, 18854420]; ABCD2 [PMID 16868315, 17762044, 18854420]; ACSL1 [PMID 15292367, 16868315, 17762044]; ACSL3 [PMID 15292367, 16868315, 17762044]; ACSL4 [PMID 15292367, 16868315, 17762044]; AK1 [PMID 16868315, 17762044]; AK5 [PMID 9434148, 10215863, 16868315, 17762044]; AK7 [PMID 16868315, 17762044]; ALDH1A3 [PMID 11579996, 11946484, 16868315, 17762044]; ALDH3A1 [PMID 11579996, 11946484, 16868315, 17762044]; ALDH3B1 [PMID 11579996, 11946484, 16868315, 17762044]; ALDH3B2 [PMID 11579996, 11946484, 16868315, 17762044]; AMPD1 [PMID 1400401, 1429593, 2345176, 9857047, 10954726, 12975357 and 3 more]; AMPD2 [PMID 1400401, 1429593, 2345176, 7646062, 9857047, 10954726 and 5 more]; AMPD3 [PMID 1400401, 1429593, 2345176, 9857047, 10954726, 12975357 and 3 more]; BAAT [PMID 11980911, 16868315, 17762044]; FASN [PMID 9759482, 14598172, 16868315, 17762044, 18406340]; GPD2 [PMID 1924964, 2009071, 2884217, 7341659, 10843999, 16868315 and 1 more]; LEFTY1 [PMID 438652, 6173037, 10749848, 10884298, 15026425, 16868315 and 1 more]; NT5C2 [PMID 11133996, 16868315, 17762044]; OXSM [PMID 9759482, 14598172, 16868315, 17762044, 18406340]; PRPS1 [PMID 16868315, 17762044]; PRPS2 [PMID 16868315, 17762044]; PYCR1 [PMID 438652, 6173037, 10749848, 10884298, 15026425, 16868315 and 1 more].
ACSBG2 catalyses a step that precedes the step catalysed by PYCR2 [PMID 438652, 6173037, 10749848, 10884298, 15026425, 16868315 and 1 more]; PYCR3 [PMID 438652, 6173037, 10749848, 10884298, 15026425, 16868315 and 1 more]; SLC27A2 [PMID 16868315, 17762044].
ACSBG2 controls consumption of behenate [PMID 16868315, 17762044]; coenzyme A(4-) [PMID 10954726, 12975357, 16371355, 16868315, 17762044].
ACSBG2 controls production of adenosine 5'-monophosphate [PMID 16868315, 17762044].